malonate decarboxylase activation (MetaCyc pathway; reactions matched in BKMS-react)

1. ATP + 3'-dephospho-CoA = 2'-(5-triphospho-alpha-D-ribosyl)-3'-dephospho-CoA + adenine
   enzyme: triphosphoribosyl-dephospho-CoA synthase (EC 2.4.2.52) [Escherichia coli K-12 citG]
   note: natural substrates
   ids: MetaCyc 2.7.8.25-RXN; BRENDA BR40587
2. 2'-(5''-triphospho-alpha-D-ribosyl)-3'-dephospho-CoA + [an apo malonate decarboxylase acyl-carrier protein] = [a holo malonate decarboxylase acyl-carrier-protein] + diphosphate
   enzyme: malonate decarboxylase holo-[acyl-carrier protein] synthase (EC 2.7.7.66)
   note: natural substrates, generic, protein
   ids: MetaCyc RXN-9101
Gene names in square brackets are Swiss-Prot proteins with that EC number.